mt-Tq (MGI:MGI:102477)
Organism: Mus musculus
Type: Gene Ontology causal activity model

Annotated activities:
- mt-Tq acts causally upstream of or within translational elongation [author statement supported by traceable reference: PMID 7332926]
- mt-Tq has triplet codon-amino acid adaptor activity [sequence similarity: PMID 7332926]
Other statements:
- mt-Tq (located in mitochondrion) [author statement supported by traceable reference: PMID 7332926]